Glycolysis in Imperata cylindrica (Cogon grass)

Class: Carbohydrate degradation

Sub-pathway: pyruvate from D-glyceraldehyde 3-phosphate
Step 4 of 5: Enolase, UniProt P84208, EC 4.2.1.11
  (2R)-2-phosphoglycerate = phosphoenolpyruvate + H2O [RHEA:10164]
  Cofactors: Mg(2+)
  Location: Cytoplasm
